MNXR161467: Phospholipid: diacylglycerol acyltransferase (16:1(9Z)/14:0/16:0)

Reaction: 1,2-Diacyl-sn-glycerol(16:1(9Z)/14:0) + Phosphatidylethanolamine(14:0/16:0) = Triacylglycerol (16:1(9Z)/14:0/16:0) + 1-tetradecanoyl-sn-glycero-3-phosphoethanolamine
Not balanced or not checked.
Compounds:
- 1,2-Diacyl-sn-glycerol(16:1(9Z)/14:0) (MNXM1091519; biggM:12dgr1619Z140)
- Phosphatidylethanolamine(14:0/16:0) (MNXM1093835; biggM:pe140160)
- Triacylglycerol (16:1(9Z)/14:0/16:0) (MNXM1094186; biggM:tag1619Z140160)
- 1-tetradecanoyl-sn-glycero-3-phosphoethanolamine (MNXM1369092; chebi:84299), C19H40NO7P, charge 0, SMILES CCCCCCCCCCCCCC(=O)OC[C@@H](O)COP(=O)([O-])OCC[NH3+]

The same reaction in each source database:
- BiGG PLDAGAT_HDE_MYRS_PALM_PE_9_c (Phospholipid: diacylglycerol acyltransferase (16:1(9Z)/14:0/16:0)): 1-Acyl-sn-glycero-3-phosphoethanolamine (n-C14:0) + Triacylglycerol (16:1(9Z)/14:0/16:0) = 1,2-Diacyl-sn-glycerol(16:1(9Z)/14:0) + Phosphatidylethanolamine(14:0/16:0)
